# noroxomaritidine/norcraugsodine reductase
KEGG ortholog K22090
Symbol: NR
EC: 1.3.1.-, 1.4.1.-

## Reactions catalysed
- Norcraugsodine + NADPH + H+ <=> Norbelladine + NADP+ (R11751)

## Pathways
- Isoquinoline alkaloid biosynthesis (map00950)
- Biosynthesis of secondary metabolites (map01110)

## References
- Kilgore MB et al. Identification of a Noroxomaritidine Reductase with Amaryllidaceae Alkaloid Biosynthesis Related Activities. J Biol Chem 291:16740-52 (2016) doi:10.1074/jbc.M116.717827
